Cand1 (MGI:MGI:1261820)
Organism: Mus musculus
Type: Gene Ontology causal activity model

Annotated activities:
- Cand1 has protein binding; input Rabl2; occurs in testis [PMID 23055941]
Other statements:
- Cand1 (part of cullin-RING ubiquitin ligase complex) [GO_REF:0000008]